icosapentaenoate biosynthesis VI (fungi)

Organisms with evidence: Mortierella alpina
Source: MetaCyc

Reactions in order:
1. a [glycerolipid]-arachidonate + oxygen + 2 ferrocytochrome b5 + 2 H+ => a [glycerolipid]-(5Z,8Z,11Z,14Z,17Z)-icosapentaenoate + 2 H2O + 2 ferricytochrome b5 (EC 1.14.19.25; RXN-12755)
   enzyme: arachidonoyl-lipid ω3 desaturase [Mortierella alpina], encoded by maw3 (Q59J82)

Genes (1): maw3

Identifier: PWY-6940
Synonyms: eicosapentaenoate biosynthesis III (fungi)
Pathway class: Icosapentaenoate Biosynthesis
Expected taxonomic range: Opisthokonta
